Pathway: 3-deoxy-D-manno-octulosonate biosynthesis
Organism: Thioalkalivibrio sulfidiphilus (strain HL-EbGR7)

Class: Carbohydrate biosynthesis

Sub-pathway: 3-deoxy-D-manno-octulosonate from D-ribulose 5-phosphate
Step 2 of 3: 2-dehydro-3-deoxyphosphooctonate aldolase, gene kdsA (Tgr7_1183), UniProt B8GQ74, EC 2.5.1.55
  D-arabinose 5-phosphate + phosphoenolpyruvate + H2O = 3-deoxy-alpha-D-manno-2-octulosonate-8-phosphate + phosphate [RHEA:14053]
  Location: Cytoplasm
  Evidence for the pathway: by sequence model
